GDE1, glycerophosphodiester phosphodiesterase 1 (Homo sapiens)

Lipid-related gene in the LIPID MAPS Proteome Database (LMP002369). Gene ID 51573. UniProt Q9NZC3.

Synonyms: 363E6.2; MIR16
Alternate names: glycerophosphodiester phosphodiesterase 1; RGS16-interacting membrane protein; membrane interacting protein of RGS16; membrane-interacting protein of RGS16
Map Location: 16p12-p11.2
EC Number: 3.1.4.44
Catalytic Activity: 1-(sn-glycero-3-phospho)-1D-myo-inositol + H(2)O = myo-inositol + sn-glycerol 3-phosphate.
Cofactor: Name=Mg(2+); Xref=ChEBI
Function: Has glycerophosphoinositol phosphodiesterase activity. Has little or no activity towards glycerophosphocholine. GDE1 activity can be modulated by G-protein signaling pathways (By similarity).
Ptm: N-glycosylated.
Similarity: Belongs to the glycerophosphoryl diester phosphodiesterase family.
Similarity: Contains 1 GP-PDE domain.
Subcellular Location: Cytoplasm . Membrane {ECO
Subunit: Interacts with RGS16 (By similarity). Interacts with PRAF2.
Tissue Specificity: Widely expressed.
GO function: glycerophosphodiester phosphodiesterase activity (TAS); glycerophosphoinositol glycerophosphodiesterase activity (IEA); metal ion binding (IEA)
GO process: glycerol metabolic process (IEA); lipid metabolic process (TAS)
GO component: cytoplasm (IEA); integral component of membrane (TAS)
Domains: Glycerophosphoryl diester phosphodiesterase; PLC-like phosphodiesterase, TIM beta/alpha-barrel domain